Reactions of a LIPID MAPS pathway map (mouse):

GP => alpha-linolenic acid; enzyme: Pla2g4a/Pla2g4b/Pla2g5/Pla2g6
GP => Linoleic acid; enzyme: Pla2g4a/Pla2g4b/Pla2g5/Pla2g6
GP => AA; enzyme: Pla2g4a/Pla2g4b/Pla2g5/Pla2g6
From the diet => alpha-linolenic acid
alpha-linolenic acid => Stearidonic acid; enzyme: Fads2
Stearidonic acid => 8Z,11Z,14Z,17Z-ETA; enzyme: Elovl5/Fasn/Gpsn2
8Z,11Z,14Z,17Z-ETA => 5,8,11,14,17-eicosapentaenoic acid; enzyme: Fads1
alpha-linolenic acid => 11,14,17-eicosatrienoic acid
5,8,11,14,17-eicosapentaenoic acid => 7,10,13,16,19-docosapentaenoic acid; enzyme: Elovl2/Fasn/Gpsn2
7,10,13,16,19-docosapentaenoic acid => DHA
6Z,9Z,12Z,15Z,18Z,21Z-THA => DHA; enzyme: Acaa1a/Acox1/Acox3/Hadha
7,10,13,16,19-docosapentaenoic acid => 9Z,12Z,15Z,18Z,21Z-TPA; enzyme: Elovl2/Fasn/Gpsn2
9Z,12Z,15Z,18Z,21Z-TPA => 6Z,9Z,12Z,15Z,18Z,21Z-THA; enzyme: Fads2
AA => 7Z,10Z,13Z,16Z-docosatetraenoic acid; enzyme: Elovl2/Fasn/Gpsn2
7Z,10Z,13Z,16Z-docosatetraenoic acid => 4Z,7Z,10Z,13Z,16Z-DPA
7Z,10Z,13Z,16Z-docosatetraenoic acid => 9Z,12Z,15Z,18Z-TTA; enzyme: Elovl2/Fasn/Gpsn2
9Z,12Z,15Z,18Z-TTA => 6Z,9Z,12Z,15Z,18Z-TPA; enzyme: Fads2
6Z,9Z,12Z,15Z,18Z-TPA => 4Z,7Z,10Z,13Z,16Z-DPA; enzyme: Acaa1a/Acox1/Acox3/Hadha
From the diet => Linoleic acid
bishomo-gamma-linolenic acid => AA; enzyme: Fads1
Linoleic acid => gamma-linolenic acid; enzyme: Fads2
gamma-linolenic acid => bishomo-gamma-linolenic acid; enzyme: Elovl5/Fasn/Gpsn2
Linoleic acid => 11,14-eicosadienoic acid

Together, these records describe Omega-3 and omega-6 fatty acids [cells] (Omega-3andomega-6fattyacids_cells).